Reaction: AH2 (MNXM1105763) + L-1-piperideine-6-carboxylate (MNXM748) = A (MNXM35) + L-pipecolate (MNXM684)
Not balanced or not checked.
Compounds:
- AH2 (MNXM1105763; chebi:17499), H4*, charge 0, SMILES [H][*]([H])([H])[H]
- L-1-piperideine-6-carboxylate (MNXM748; chebi:58769), C6H8NO2, charge -1, SMILES O=C([O-])[C@@H]1CCCC=N1
- A (MNXM35; chebi:13193), H4*, charge 0, SMILES [H][*]([H])([H])[H]
- L-pipecolate (MNXM684; chebi:61185), C6H11NO2, charge 0, SMILES O=C([O-])[C@@H]1CCCC[NH2+]1

The same reaction in each source database:
- Rhea: L-pipecolate + A = L-1-piperideine-6-carboxylate + AH2 + H(+)

Names: L-pipecolate dehydrogenase
EC numbers: 1.5.99.3 (L-pipecolate dehydrogenase)
Source identifiers: Rhea 19777
MetaNetX MNXR189430
